Organism: Bacillus subtilis subsp. subtilis str. 168
Source: Abasy Atlas
Method: natural decomposition of the regulatory network into locally independent modules

Genes:
- cidA
- ywbG
- ywbI: HTH-type transcriptional regulator YwbI

Regulatory module: Module M109: programmed cell death
Enriched processes: programmed cell death (GO:0012501, q = 2.1e-02); cytolysis (GO:0019835, q = 2.9e-02)
